bacillithiol biosynthesis (MetaCyc pathway; reactions matched in BKMS-react)

-  (EC 2.4.1.M61): UDP-N-acetyl-alpha-D-glucosamine + (S)-malate = (S)-malyl N-acetyl-alpha-D-glucosaminide + UDP + H+
   note: natural substrates
   ids: MetaCyc RXN8J2-1
-  (EC 6.3.1.M5): ATP + (S)-malyl alpha-D-glucosaminide + L-cysteine = ADP + phosphate + bacillithiol + H+
   note: natural substrates
   ids: MetaCyc RXN8J2-3
-  (EC 3.5.1.M15): (S)-malyl N-acetyl-alpha-D-glucosaminide + H2O = (S)-malyl alpha-D-glucosaminide + acetate
   note: natural substrates
   ids: MetaCyc RXN8J2-2
Gene names in square brackets are Swiss-Prot proteins with that EC number.